MNXR177801: cis-delta11-3-oxo-C30:1-[acyl-carrier protein] synthase

Reaction: O-[S-3-oxo-(11Z-triacontenoylpantetheine)-4'-phosphoryl]-L-serine residue + CO2 + Holo-ACP-Synthases = O-[S-(9Z-octacosenoylpantetheine)-4'-phosphoryl]-L-serine residue + Malonyl-acyl-carrierprotein-
Not balanced or not checked.
EC numbers: 2.3.1.41 (beta-ketoacyl-[acyl-carrier-protein] synthase I)

The same reaction in each source database:
- ModelSEED rxn26559 (cis-delta11-3-oxo-C30:1-[acyl-carrier protein] synthase; RXN1G-138.c): Malonyl-acyl-carrierprotein- + a cis-delta9-C28:1-[acp] = CO2 + Holo-ACP-Synthases + a cis-delta11-3-oxo-C30:1-[acp]
- ModelSEED rxn38559 (cis-delta11-3-oxo-C30:1-[acyl-carrier protein] synthase; RXN1G-138.e): Malonyl-acyl-carrierprotein- + a cis-delta9-C28:1-[acp] = CO2 + Holo-ACP-Synthases + a cis-delta11-3-oxo-C30:1-[acp]
